Pathway figure: Analysis of differential genes expression in the wax biosynthesis pathway
Paper: Integrative Transcriptomics Reveals Regulatory Networks Underlying Fatty Acid and Lacquer Wax Formation in Fruit of Toxicodendron vernicifluum. Shasha Li, et al. Plants (Basel). 2026 Jan;15(1). PMC12787846, F5
Possible Homo sapiens genes, matched automatically to the figure's text: CER1

Caption: Analysis of differential genes expression in the wax biosynthesis pathway. CER1/4, ECERIFERUM1/4; ECR, Enoyl-CoA reductase; LACS, Long-chain-acyl-CoA synthetase; KCR, β-ketoacyl-CoA reductase; KCS, β-ketoacyl-CoA synthase; MAH1, Midchain alkane hydroxylase 1; WSD1, Wax ester synthase 1
